# Fc gamma R-mediated phagocytosis - Homo sapiens (human)
KEGG pathway hsa04666
Organism: Homo sapiens (human) (Eukaryotes > Animals > Mammals > Primates)
Class: Organismal Systems > Immune system

Phagocytosis plays an essential role in host-defense mechanisms through the uptake and destruction of infectious pathogens. Specialized cell types including macrophages, neutrophils, and monocytes take part in this process in higher organisms. After opsonization with antibodies (IgG), foreign extracellular materials are recognized by Fc gamma receptors. Cross-linking of Fc gamma receptors initiates a variety of signals mediated by tyrosine phosphorylation of multiple proteins, which lead through the actin cytoskeleton rearrangements and membrane remodeling to the formation of phagosomes. Nascent phagosomes undergo a process of maturation that involves fusion with lysosomes. The acquisition of lysosomal proteases and release of reactive oxygen species are crucial for digestion of engulfed materials in phagosomes.

[Interactions and regulation]
- PTPRC activates HCK/LYN by dephosphorylation.
- HCK/LYN activates FCGR1A, FCGR2A, FCGR3A/FCGR3B and GAB2 by phosphorylation.
- GAB2 binds PIK3CA group (PIK3CA, PIK3CB, PIK3CD, PIK3R1, PIK3R2, PIK3R3, P3R3URF-PIK3R3).
- PIK3CA group activates PLCG1/PLCG2 by binding.
- PIK3CA group indirectly activates the complex of DNM2 + AMPH/BIN1.
- PIK3CA group activates Phosphatidylinositol-3,4,5-trisphosphate.
- Phosphatidylinositol-3,4,5-trisphosphate binds PLCG1/PLCG2.
- Phosphatidylinositol-3,4,5-trisphosphate activates PLD1/PLD2 and AKT3/AKT1/AKT2.
- Phosphatidylinositol-3,4,5-trisphosphate indirectly activates MYO10.
- AKT3/AKT1/AKT2 activates RPS6KB1/RPS6KB2.
- PLCG1/PLCG2 activates D-myo-Inositol 1,4,5-trisphosphate and Diacylglycerol.
- Diacylglycerol activates PRKCD/PRKCE.
- PRKCD/PRKCE inhibits MARCKS/MARCKSL1 by phosphorylation.
- PRKCD/PRKCE activates RAF1 and PLA2G6.
- RAF1 activates MAP2K1 by phosphorylation.
- MAP2K1 activates MAPK1/MAPK3 by phosphorylation.
- MAPK1/MAPK3 activates PLA2G4B group (PLA2G4B, PLA2G4E, PLA2G4F, PLA2G4D, PLA2G4A, PLA2G4C, JMJD7-PLA2G4B).
- PLA2G4B group activates Arachidonate.
- PLA2G6 activates Arachidonate.
- PLD1/PLD2 activates SPHK2/SPHK1.
- PLD1/PLD2 activates Phosphatidate.
- Phosphatidate activates PIP5K1C/PIP5K1A/PIP5K1B and PLPP1/PLPP2/PLPP3.
- PLPP1/PLPP2/PLPP3 activates Diacylglycerol.
- PIP5K1C/PIP5K1A/PIP5K1B activates 1-Phosphatidyl-D-myo-inositol 4,5-bisphosphate.
- 1-Phosphatidyl-D-myo-inositol 4,5-bisphosphate binds GSN/SCIN (indirect effect).
- 1-Phosphatidyl-D-myo-inositol 4,5-bisphosphate activates WAS.
- WAS activates ARPC5 group (ARPC5, ARPC4, ARPC3, ARPC1B, ACTR3, ACTR2, ARPC2, ARPC1A, ACTR3B, ACTR3C, ARPC5L).
- SPHK2/SPHK1 activates Sphingosine 1-phosphate.
- FCGR3A/FCGR3B binds SYK.
- FCGR3A/FCGR3B binds CRK/CRKL (indirect effect).
- SYK activates PIK3CA group and PLCG1/PLCG2 by phosphorylation.
- SYK indirectly activates PLD1/PLD2, ARF6 and VAV3/VAV1/VAV2.
- ARF6 activates PLD1/PLD2 and PIP5K1C/PIP5K1A/PIP5K1B.
- VAV3/VAV1/VAV2 activates RAC1/RAC2.
- VAV3/VAV1/VAV2 indirectly activates CDC42.
- CDC42 activates the complex of WAS + VASP.
- RAC1/RAC2 activates PIP5K1C/PIP5K1A/PIP5K1B and PAK1.
- RAC1/RAC2 indirectly activates WASF2/WASF3/WASF1 and ARF6.
- WASF2/WASF3/WASF1 activates ARPC5 group.
- PAK1 activates LIMK1/LIMK2 by phosphorylation.
- LIMK1/LIMK2 inhibits CFL1/CFL2 by phosphorylation.
- CRK/CRKL activates DOCK1 by binding.
- DOCK1 activates RAC1/RAC2.
- FCGR2A binds SYK.
- FCGR2A binds CRK/CRKL (indirect effect).
- FCGR1A binds SYK.
- FCGR1A binds CRK/CRKL (indirect effect).
- FCGR2B binds INPP5D/INPPL1.
- LAT binds PIK3CA group.
- IGH activates FCGR1A, FCGR2A and FCGR3A/FCGR3B by binding.
- Calcium cation activates PRKCA/PRKCB/PRKCG and GSN/SCIN.
- PRKCA/PRKCB/PRKCG activates PLA2G6 and NCF1.
- ASAP1/ASAP3/ASAP2 activates ARF6.

[Genes]
- AKT3 (10000): AKT serine/threonine kinase 3 [K04456; EC 2.7.11.1]
- PLA2G4B (100137049): phospholipase A2 group IVB [K16342; EC 3.1.1.4]
- ARPC5 (10092): actin related protein 2/3 complex subunit 5 [K05754]
- ARPC4 (10093): actin related protein 2/3 complex subunit 4 [K05755]
- ARPC3 (10094): actin related protein 2/3 complex subunit 3 [K05756]
- ARPC1B (10095): actin related protein 2/3 complex subunit 1B [K05757]
- ACTR3 (10096): actin related protein 3 [K18584]
- ACTR2 (10097): actin related protein 2 [K17260]
- ARPC2 (10109): actin related protein 2/3 complex subunit 2 [K05758]
- WASF2 (10163): WASP family member 2 [K05748]
- IGH (102723407): immunoglobulin heavy variable 4-38-2-like [K06856]
- VAV3 (10451): vav guanine nucleotide exchange factor 3 [K05730]
- ARPC1A (10552): actin related protein 2/3 complex subunit 1A [K05757]
- CFL1 (1072): cofilin 1 [K05765]
- CFL2 (1073): cofilin 2 [K05765]
- WASF3 (10810): WASP family member 3 [K06083]
- P3R3URF-PIK3R3 (110117499): P3R3URF-PIK3R3 readthrough [K02649]
- PLA2G4E (123745): phospholipase A2 group IVE [K16342; EC 3.1.1.4]
- CRK (1398): CRK proto-oncogene, adaptor protein [K04438]
- CRKL (1399): CRK like proto-oncogene, adaptor protein [K04438]
- DNM2 (1785): dynamin 2 [K23484; EC 3.6.5.5]
- DOCK1 (1793): dedicator of cytokinesis 1 [K13708]
- AKT1 (207): AKT serine/threonine kinase 1 [K04456; EC 2.7.11.1]
- AKT2 (208): AKT serine/threonine kinase 2 [K04456; EC 2.7.11.1]
- FCGR1A (2209): Fc gamma receptor Ia [K06498]
- FCGR2A (2212): Fc gamma receptor IIa [K06472]
- FCGR2B (2213): Fc gamma receptor IIb [K12560]
- FCGR3A (2214): Fc gamma receptor IIIa [K06463]
- FCGR3B (2215): Fc gamma receptor IIIb [K06463]
- PIP5K1C (23396): phosphatidylinositol-4-phosphate 5-kinase type 1 gamma [K00889; EC 2.7.1.68]
- PLA2G4F (255189): phospholipase A2 group IVF [K16342; EC 3.1.1.4]
- LAT (27040): linker for activation of T cells [K07362]
- AMPH (273): amphiphysin [K12562]
- BIN1 (274): bridging integrator 1 [K12562]
- PLA2G4D (283748): phospholipase A2 group IVD [K16342; EC 3.1.1.4]
- GSN (2934): gelsolin [K05768]
- HCK (3055): HCK proto-oncogene, Src family tyrosine kinase [K08893; EC 2.7.10.2]
- INPP5D (3635): inositol polyphosphate-5-phosphatase D [K03084; EC 3.1.3.86]
- INPPL1 (3636): inositol polyphosphate phosphatase like 1 [K15909; EC 3.1.3.86]
- ARF6 (382): ARF GTPase 6 [K07941]
- LIMK1 (3984): LIM domain kinase 1 [K05743; EC 2.7.11.1]
- LIMK2 (3985): LIM domain kinase 2 [K05744; EC 2.7.11.1]
- LYN (4067): LYN proto-oncogene, Src family tyrosine kinase [K05854; EC 2.7.10.2]
- MARCKS (4082): myristoylated alanine rich protein kinase C substrate [K12561]
- MYO10 (4651): myosin X [K12559]
- PAK1 (5058): p21 (RAC1) activated kinase 1 [K04409; EC 2.7.11.1]
- ASAP1 (50807): ArfGAP with SH3 domain, ankyrin repeat and PH domain 1 [K12488]
- PIK3CA (5290): phosphatidylinositol-4,5-bisphosphate 3-kinase catalytic subunit alpha [K00922; EC 2.7.1.153]
- PIK3CB (5291): phosphatidylinositol-4,5-bisphosphate 3-kinase catalytic subunit beta [K00922; EC 2.7.1.153]
- PIK3CD (5293): phosphatidylinositol-4,5-bisphosphate 3-kinase catalytic subunit delta [K00922; EC 2.7.1.153]
- PIK3R1 (5295): phosphoinositide-3-kinase regulatory subunit 1 [K02649]
- PIK3R2 (5296): phosphoinositide-3-kinase regulatory subunit 2 [K02649]
- PLA2G4A (5321): phospholipase A2 group IVA [K16342; EC 3.1.1.4]
- PLCG1 (5335): phospholipase C gamma 1 [K01116; EC 3.1.4.11]
- PLCG2 (5336): phospholipase C gamma 2 [K05859; EC 3.1.4.11]
- PLD1 (5337): phospholipase D1 [K01115; EC 3.1.4.4]
- PLD2 (5338): phospholipase D2 [K01115; EC 3.1.4.4]
- ASAP3 (55616): ArfGAP with SH3 domain, ankyrin repeat and PH domain 3 [K12488]
- PRKCA (5578): protein kinase C alpha [K02677; EC 2.7.11.13]
- PRKCB (5579): protein kinase C beta [K02677, K19662; EC 2.7.11.13, 2.7.11.13]
- PRKCD (5580): protein kinase C delta [K06068; EC 2.7.11.13]
- PRKCE (5581): protein kinase C epsilon [K06068, K18050; EC 2.7.11.13, 2.7.11.13]
- PRKCG (5582): protein kinase C gamma [K02677, K19663; EC 2.7.11.13, 2.7.11.13]
- MAPK1 (5594): mitogen-activated protein kinase 1 [K04371; EC 2.7.11.24]
- MAPK3 (5595): mitogen-activated protein kinase 3 [K04371; EC 2.7.11.24]
- MAP2K1 (5604): mitogen-activated protein kinase kinase 1 [K04368; EC 2.7.12.2]
- SPHK2 (56848): sphingosine kinase 2 [K04718; EC 2.7.1.91]
- ACTR3B (57180): actin related protein 3B [K18584]
- PTPRC (5788): protein tyrosine phosphatase receptor type C [K06478; EC 3.1.3.48]
- RAC1 (5879): Rac family small GTPase 1 [K04392]
- RAC2 (5880): Rac family small GTPase 2 [K07860]
- RAF1 (5894): Raf-1 proto-oncogene, serine/threonine kinase [K04366; EC 2.7.11.1]
- RPS6KB1 (6198): ribosomal protein S6 kinase B1 [K04688; EC 2.7.11.1]
- RPS6KB2 (6199): ribosomal protein S6 kinase B2 [K04688; EC 2.7.11.1]
- MARCKSL1 (65108): MARCKS like 1 [K13536]
- NCF1 (653361): neutrophil cytosolic factor 1 [K08011]
- ACTR3C (653857): actin related protein 3C [K18584]
- SYK (6850): spleen associated tyrosine kinase [K05855; EC 2.7.10.2]
- VASP (7408): vasodilator stimulated phosphoprotein [K06274]
- VAV1 (7409): vav guanine nucleotide exchange factor 1 [K05730]
- VAV2 (7410): vav guanine nucleotide exchange factor 2 [K05730]
- WAS (7454): WASP actin nucleation promoting factor [K05747]
- ARPC5L (81873): actin related protein 2/3 complex subunit 5 like [K05754]
- PIP5K1A (8394): phosphatidylinositol-4-phosphate 5-kinase type 1 alpha [K00889; EC 2.7.1.68]
- PIP5K1B (8395): phosphatidylinositol-4-phosphate 5-kinase type 1 beta [K00889; EC 2.7.1.68]
- PLA2G6 (8398): phospholipase A2 group VI [K16343; EC 3.1.1.4]
- PIK3R3 (8503): phosphoinositide-3-kinase regulatory subunit 3 [K02649]
- SCIN (85477): scinderin [K05768]
- PLA2G4C (8605): phospholipase A2 group IVC [K16342; EC 3.1.1.4]
- PLPP1 (8611): phospholipid phosphatase 1 [K01080; EC 3.1.3.4, 3.1.3.113, 3.1.3.114, 3.1.3.115]
- PLPP2 (8612): phospholipid phosphatase 2 [K01080; EC 3.1.3.4, 3.1.3.113, 3.1.3.114, 3.1.3.115]
- PLPP3 (8613): phospholipid phosphatase 3 [K01080; EC 3.1.3.4, 3.1.3.113, 3.1.3.114, 3.1.3.115]
- JMJD7-PLA2G4B (8681): JMJD7-PLA2G4B readthrough [K16342; EC 3.1.1.4]
- ASAP2 (8853): ArfGAP with SH3 domain, ankyrin repeat and PH domain 2 [K12488]
- SPHK1 (8877): sphingosine kinase 1 [K04718; EC 2.7.1.91]
- WASF1 (8936): WASP family member 1 [K05753]
- GAB2 (9846): GRB2 associated binding protein 2 [K08091]
- CDC42 (998): cell division cycle 42 [K04393]

[Compounds on the reference map, across all species]
Calcium cation; Diacylglycerol; Arachidonate; Phosphatidate; D-myo-Inositol 1,4,5-trisphosphate; 1-Phosphatidyl-D-myo-inositol 4,5-bisphosphate; Phosphatidylinositol-3,4,5-trisphosphate; Sphingosine 1-phosphate

[Network elements]
- N01090: IGG -> FCGR -> CRK -> DOCK1 -> RAC

[Drugs]
- Rosiptor (USAN/INN); Rosiptor acetate (USAN); Valziflocept (USAN)

[Related pathways]
- Calcium signaling pathway; Lysosome biogenesis; Endocytosis; Phagocytosis; Regulation of actin cytoskeleton

[References]
- Garcia-Garcia E and Rosales C. Signal transduction during Fc receptor-mediated phagocytosis. J Leukoc Biol 72:1092-108 (2002) doi:10.1189/jlb.72.6.1092
- Cox D and Greenberg S. Phagocytic signaling strategies: Fc(gamma)receptor-mediated phagocytosis as a model system. Semin Immunol 13:339-45 (2001) doi:10.1006/smim.2001.0330
- Swanson JA and Hoppe AD. The coordination of signaling during Fc receptor-mediated phagocytosis. J Leukoc Biol 76:1093-103 (2004) doi:10.1189/jlb.0804439
- Ravetch JV and Bolland S. IgG Fc receptors. Annu Rev Immunol 19:275-90 (2001) doi:10.1146/annurev.immunol.19.1.275
- Groves E et al. Molecular mechanisms of phagocytic uptake in mammalian cells. Cell Mol Life Sci 65:1957-76 (2008) doi:10.1007/s00018-008-7578-4
- Kwiatkowska K and Sobota A. Signaling pathways in phagocytosis.
- Greenberg S. Modular components of phagocytosis. J Leukoc Biol 66:712-7 (1999) doi:10.1002/jlb.66.5.712
- Lennartz MR. Phospholipases and phagocytosis: the role of phospholipid-derived second messengers in phagocytosis. Int J Biochem Cell Biol 31:415-30 (1999) doi:10.1016/S1357-2725(98)00108-3
- May RC and Machesky LM. Phagocytosis and the actin cytoskeleton. J Cell Sci 114:1061-77 (2001)
- Joshi T et al. Fcgamma receptor signaling in phagocytes. Int J Hematol 84:210-6 (2006) doi:10.1532/IJH97.06140
- Lee WL et al. Role of CrkII in Fcgamma receptor-mediated phagocytosis. J Biol Chem 282:11135-43 (2007) doi:10.1074/jbc.M700823200
- Uchida H et al. PAG3/Papalpha/KIAA0400, a GTPase-activating protein for ADP-ribosylation factor (ARF), regulates ARF6 in Fcgamma receptor-mediated phagocytosis of macrophages. J Exp Med 193:955-66 (2001) doi:10.1084/jem.193.8.955
- Ganesan LP et al. The serine/threonine kinase Akt Promotes Fc gamma receptor-mediated phagocytosis in murine macrophages through the activation of p70S6 kinase. J Biol Chem 279:54416-25 (2004) doi:10.1074/jbc.M408188200
- Melendez A et al. FcgammaRI coupling to phospholipase D initiates sphingosine kinase-mediated calcium mobilization and vesicular trafficking. J Biol Chem 273:9393-402 (1998) PMID:9545263
- Gu H et al. Critical role for scaffolding adapter Gab2 in Fc gamma R-mediated phagocytosis. J Cell Biol 161:1151-61 (2003) doi:10.1083/jcb.200212158
- Dana R et al. Essential requirement of cytosolic phospholipase A2 for activation of the phagocyte NADPH oxidase. J Biol Chem 273:441-5 (1998) PMID:9417101
- Gold ES et al. Dynamin 2 is required for phagocytosis in macrophages. J Exp Med 190:1849-56 (1999) doi:10.1084/jem.190.12.1849
- Gold ES et al. Amphiphysin IIm, a novel amphiphysin II isoform, is required for macrophage phagocytosis. Immunity 12:285-92 (2000) doi:10.1016/S1074-7613(00)80181-8
- Raeder EM et al. Syk activation initiates downstream signaling events during human polymorphonuclear leukocyte phagocytosis. J Immunol 163:6785-93 (1999)
- Sanchez-Mejorada G and Rosales C. Signal transduction by immunoglobulin Fc receptors. J Leukoc Biol 63:521-33 (1998) PMID:9581795
- Rosales C (ed). Molecular Mechanisms of Phagocytosis Springer (2005)
